Caption: The scheme shows the involvement of HDAC6 in two different functions of dendritic cell during Lm infection, the autophagy and the TLR signalling. (1) The fusion of phagosome with lysosome is dependent on cortactin and F-actin. The deacetylation of cortactin by HDAC6 allows the correct fusion, followed by an autophagic clearance of Lm. The absence of this enzyme delays the fusion of phagosome and lysosome, facilitating Lm to escape from phagosome leading to an increased bacterial load. (2) Di- and tri-acyl lipopeptides and peptidoglycan (PGN) of Lm are recognized by TLR1/2 or TLR2/6, activating the TLR pathway. HDAC6 is able to interact with the TLR-adaptor protein MyD88 which caused an enhanced down-stream signalling of TLR pathway, increasing NF-κB and MAPK activation. This stronger activation (independent on HDAC6 enzymatic activity) results in higher pro-inflammatory cytokine production and iNOS induction, reinforcing the ability of the DC to combat against this intracellular pathogen. Although the absence of HDAC6 does not fully abolish the activation of the DC, a lower induction of NF-κB and MAPK pathways promotes a lower activation of the anti-bacterial transcriptional program of the DCs. Note that both processes occur during Lm infection and the pro-inflammatory cytokines and iNOS induction can impact on the autophagic process. The images in the figure are not scaled.
Paper: HDAC6 controls innate immune and autophagy responses to TLR-mediated signalling by the intracellular bacteria Listeria monocytogenes. Olga Moreno-Gonzalo, et al. PLoS Pathog. 2017 Dec;13(12):e1006799. PMC5760107, F10
Pathway figure: HDAC6 controls innate immune and autophagy responses to TLR-mediated signalling by the intracellular bacteria Listeria monocytogenes
